Organism: Chlorobaculum parvum (strain DSM 263 / NCIMB 8327) (Chlorobium vibrioforme subsp. thiosulfatophilum)

Sub-pathway: dimethylallyl diphosphate from (2E)-4-hydroxy-3-methylbutenyl diphosphate
Step 1 of 1: 4-hydroxy-3-methylbut-2-enyl diphosphate reductase, gene ispH (Cpar_1751), UniProt B3QQE0, EC 1.17.7.4
  isopentenyl diphosphate + 2 oxidized [2Fe-2S]-[ferredoxin] + H2O = (2E)-4-hydroxy-3-methylbut-2-enyl diphosphate + 2 reduced [2Fe-2S]-[ferredoxin] + 2 H(+) [RHEA:24488]
  dimethylallyl diphosphate + 2 oxidized [2Fe-2S]-[ferredoxin] + H2O = (2E)-4-hydroxy-3-methylbut-2-enyl diphosphate + 2 reduced [2Fe-2S]-[ferredoxin] + 2 H(+) [RHEA:24825]
  Cofactors: [4Fe-4S] cluster
  Function: Catalyzes the conversion of 1-hydroxy-2-methyl-2-(E)-butenyl 4-diphosphate (HMBPP) into a mixture of isopentenyl diphosphate (IPP) and dimethylallyl diphosphate (DMAPP). Acts in the terminal step of the DOXP/MEP pathway for isoprenoid precursor biosynthesis.
  Evidence for the pathway: by sequence model

Pathway: dimethylallyl diphosphate biosynthesis (isoprenoid biosynthesis) in Chlorobaculum parvum (strain DSM 263 / NCIMB 8327) (Chlorobium vibrioforme subsp. thiosulfatophilum).
